# hsa-miR-5589-3p

Organism: Homo sapiens
Source: miRTarBase
Content: experimentally tested microRNA to target interactions; genes are those of the organism named

Weak evidence from HITS-CLIP, PMID 19536157 (1):
VHLL

Weak evidence from HITS-CLIP, PMID 23313552 (5):
TM4SF1, SELENOI, CENPK, CEMIP2, ASB16

Weak evidence from HITS-CLIP, PMID 23824327 (22):
NACC2 UBN1 SIGLEC15 SLC7A14 NPTX1 GRIN2A MVB12B FCN2 SUGT1 HS6ST3 SRP19 PKP1 STAT5A ITGA1 ABCA6 ESR1 NCBP3 PINX1 LIPC CBX4 TBL2 KCTD11

Weak evidence from HITS-CLIP, PMID 24906430 (1):
- RNF149 (ring finger protein 149)

Weak evidence from HITS-CLIP, PMID 27418678 (2):
KCNB1, PROX1

Weak evidence from HITS-CLIP, PMID 28735896 (1):
- ZFP36L2 (ZFP36 like 2 zinc finger CCCH-type)

Weak evidence from PAR-CLIP, PMID 20371350 (14):
- GINM1 (glycosylated integral membrane protein 1)
- LCOR (ligand dependent nuclear receptor corepressor)
- SLC7A1 (solute carrier family 7 member 1)
- FOXK1 (forkhead box K1)
- CCNB1 (cyclin B1)
- GNAQ (G protein subunit alpha q)
- MAP3K7 (mitogen-activated protein kinase kinase kinase 7)
- NF2 (NF2, moesin-ezrin-radixin like (MERLIN) tumor suppressor)
- ZNF138 (zinc finger protein 138)
- ORC4 (origin recognition complex subunit 4)
- BBX (BBX high mobility group box domain containing)
- H3-3B (H3.3 histone B)
- HSPA5 (heat shock protein family A (Hsp70) member 5)
- ZBED3 (zinc finger BED-type containing 3)

Weak evidence from PAR-CLIP, PMID 21572407 (16):
- ADH5 (alcohol dehydrogenase 5 (class III), chi polypeptide)
- ARK2N (arkadia (RNF111) N-terminal like PKA signaling regulator 2N)
- ARL5B (ARF like GTPase 5B)
- COLEC10 (collectin subfamily member 10)
- DSG2 (desmoglein 2)
- FOXJ3 (forkhead box J3)
- GATA6 (GATA binding protein 6)
- HOXA13 (homeobox A13)
- PGAM4 (phosphoglycerate mutase family member 4)
- SESN3 (sestrin 3)
- SLC16A14 (solute carrier family 16 member 14)
- SLX4 (SLX4 structure-specific endonuclease subunit)
- SRPRB (SRP receptor subunit beta)
- STARD3NL (STARD3 N-terminal like)
- USP28 (ubiquitin specific peptidase 28)
- VMA21 (vacuolar ATPase assembly factor VMA21)

Weak evidence from PAR-CLIP, PMID 22012620 (8):
HCN4, SPN, ZFC3H1, MPLKIP, USP9Y, PLEKHB2, SLC7A11, CALM1

Weak evidence from PAR-CLIP, PMID 22100165 (3):
- TPD52L1 (TPD52 like 1)
- SLC5A7 (solute carrier family 5 member 7)
- BTC (betacellulin)

Weak evidence from PAR-CLIP, PMID 22291592 (1):
UBXN4

Weak evidence from PAR-CLIP, PMID 23446348 (19):
- CPEB4 (cytoplasmic polyadenylation element binding protein 4)
- MRPL17 (mitochondrial ribosomal protein L17)
- TPPP (tubulin polymerization promoting protein)
- IFNAR2 (interferon alpha and beta receptor subunit 2)
- GTF2A1 (general transcription factor IIA subunit 1)
- KLHL9 (kelch like family member 9)
- LZIC (leucine zipper and CTNNBIP1 domain containing)
- DNAJC15 (DnaJ heat shock protein family (Hsp40) member C15)
- SRSF2 (serine and arginine rich splicing factor 2)
- COX20 (cytochrome c oxidase assembly factor COX20)
- PHTF2 (putative homeodomain transcription factor 2)
- FRS2 (fibroblast growth factor receptor substrate 2)
- FNBP1L (formin binding protein 1 like)
- GID4 (GID complex subunit 4 homolog)
- SUB1 (SUB1 regulator of transcription)
- EID2B (EP300 interacting inhibitor of differentiation 2B)
- TRIQK (triple QxxK/R motif containing)
- BCAT1 (branched chain amino acid transaminase 1)
- ZNF85 (zinc finger protein 85)

Weak evidence from PAR-CLIP, PMID 23592263 (14):
- ARL8B (ARF like GTPase 8B)
- DNAJB9 (DnaJ heat shock protein family (Hsp40) member B9)
- FGF2 (fibroblast growth factor 2)
- GNG5 (G protein subunit gamma 5)
- IL6ST (interleukin 6 cytokine family signal transducer)
- MFF (mitochondrial fission factor)
- POFUT4 (protein O-fucosyltransferase 4)
- RCC2 (regulator of chromosome condensation 2)
- SIN3B (SIN3 transcription regulator family member B)
- SLFN12L (schlafen family member 12 like)
- TSPAN3 (tetraspanin 3)
- TWF1 (twinfilin actin binding protein 1)
- TXLNA (taxilin alpha)
- ZBTB35 (zinc finger and BTB domain containing 35)

Weak evidence from PAR-CLIP, PMID 23708386 (2):
RASSF2, AKAIN1

Weak evidence from PAR-CLIP, PMID 24398324 (4):
- PLCG2 (phospholipase C gamma 2)
- BLTP1 (bridge-like lipid transfer protein family member 1)
- RRN3 (RNA polymerase I transcription factor RRN3)
- CIC (capicua transcriptional repressor)

Weak evidence from PAR-CLIP, PMID 27292025 (5):
SYNGR2, GPRC5C, ZCCHC14, TMEM169, GCFC2
